A compound

Properties
* Formula: C12H9Cl
* Exact mass: 188.0393
* Mol weight: 188.65

Reactions
* this compound + Oxygen + NADH + H+ <=> cis-2,3-Dihydro-2,3-dihydroxy-4'-chlorobiphenyl + NAD+ (R05261, EC 1.14.12.18)
* this compound + Oxygen + NADPH + H+ <=> cis-2,3-Dihydro-2,3-dihydroxy-4'-chlorobiphenyl + NADP+ (R05262, EC 1.14.12.18)

Pathways
* Dioxin degradation (map00621)
* Metabolic pathways (map01100)
* Microbial metabolism in diverse environments (map01120)
* Degradation of aromatic compounds (map01220)

Modules
* Biphenyl degradation, biphenyl => 2-oxopent-4-enoate + benzoate (M00543)

Name of this compound: 4-Chlorobiphenyl
KEGG compound C06584
Also called: 1-Chloro-4-phenyl benzene; 4-Monochloro-biphenyl

Cross-references
* CAS: 2051-62-9
* PubChem: 8812
* ChEBI: 27757
* J-GLOBAL: J47.611K
